L-Carnitinyl-CoA
KEGG compound C20750

## Properties
Formula: C28H50N8O18P3S
Exact mass: 911.2177
Mol weight: 911.73

## Reactions
(E)-4-(Trimethylammonio)but-2-enoyl-CoA + L-Carnitine <=> (E)-4-(Trimethylammonio)but-2-enoate + L-Carnitinyl-CoA (R10643, EC 2.8.3.21)
4-Trimethylammoniobutanoyl-CoA + L-Carnitine <=> 4-Trimethylammoniobutanoate + L-Carnitinyl-CoA (R10644, EC 2.8.3.21)
L-Carnitinyl-CoA <=> (E)-4-(Trimethylammonio)but-2-enoyl-CoA + H2O (R10675, EC 4.2.1.149)
ATP + L-Carnitine + CoA <=> AMP + Diphosphate + L-Carnitinyl-CoA (R11632, EC 6.2.1.48)

## Cross-references
PubChem: 254741218
PDB-CCD: CCQ[PDBj]
